APS2 (SGD:S000003819)
Organism: Saccharomyces cerevisiae S288C
Type: Gene Ontology causal activity model

Annotated activities:
- APS2 has no recorded molecular function [no data found: GO_REF:0000015]
- APS2 acts in intracellular protein transport [curator inference: PMID 10564262]
Other statements:
- APS2 (located in cellular bud neck) [high throughput direct assay: PMID 26928762]
- APS2 (located in clathrin-coated vesicle) [direct assay: PMID 8157009]
- APS2 (located in nucleus) [high throughput direct assay: PMID 26928762]
- APS2 (located in prospore membrane) [high throughput direct assay: PMID 24390141]
- APS2 (part of AP-2 adaptor complex) [physical interaction: PMID 10564262]